DOCK6: pathway-derived functional interactions
Reactome functional interaction network. Organism: Homo sapiens.

DOCK6 acts on [activation, same complex, shared input] CDC42, RAC1.